SUF1 (SGD:S000006592)
Organism: Saccharomyces cerevisiae S288C
Type: Gene Ontology causal activity model

Annotated activities:
- SUF1 acts in translational elongation [PMID 9023104]
- SUF1 has triplet codon-amino acid adaptor activity [PMID 9023104]
Other statements:
- SUF1 (located in cytosol) [PMID 9023104]